Relations of Homo sapiens UMPS in PhosphoSitePlus, through Pathway Commons

UMPS has its phosphorylation controlled by PRKAA1 [PMID 18669648, 20068231, 21406692, 21659604, 21712546, 21983960 and 9 more].